nape-1 (N-acyl-phosphatidylethanolamine-hydrolyzing phospholipase D 1, Q965X7), Caenorhabditis elegans
============================================================

Lipid metabolism enzyme curated in SwissLipids (SLP:000001663). Curated reactions: 2.

- 1,2-di-(9Z-octadecenoyl)-sn-glycero-3-phospho-(N-(5Z,8Z,11Z,14Z-eicosatetraenoyl))-ethanolamine + H2O => H+ + 1,2-di-(9Z-octadecenoyl)-sn-glycero-3-phosphate + anandamide [RHEA:45529]
- 1 1,2-dihexadecanoyl-sn-glycero-3-phospho-(N-hexadecanoyl)-ethanolamine + 1 H2O => 1 H+ + 1 N-hexadecanoyl ethanolamine + 1 1,2-dihexadecanoyl-sn-glycero-3-phosphate [RHEA:51409]